Operon: Lysine Decarboxylase Inactivation II (SMP0002268, PW002336)

Organism: Escherichia coli
Category: Protein

Summary
The lysine carboxylase operon consists of cadB and cadA genes. This operon's transcription activation can be controlled by GadE-RcsB DNA binding transcriptional activator, GadX (GadX DNA-binding transcriptional dual regulator) , CadC (CadC DNA-binding transcriptional activator) or Lrp (Lrp transcriptional dual regulator) in unspecified binding site locations. This operon's transcription inactivation is controlled by H-NS (H-NS DNA-binding transcriptional dual regulator) binding to -32, -129, -175, -260 or -317 bp of the promoter site. This operon's transcription inactivation can also be controlled by ArcA-Phosphorylated DNA-binding transcriptional dual regulator binding to -179 bp of the promoter site.

Proteins
DNA-binding protein H-NS (hns, P0ACF8)

Reactions
1. DNA-binding protein H-NS (hns) => DNA-binding protein H-NS (hns) (the change is not specified)